MNXR168705: reaction in the MetaNetX namespace

Reaction: N-decanoyl-1-hexadecanoyl-2-(9Z,12Z-octadecadienoyl)-sn-glycero-3-phosphoethanolamine + H2O = N-decanoyl ethanolamine + H(+) + 1-hexadecanoyl-2-(9Z,12Z-octadecadienoyl)-sn-glycero-3-phosphate
Mass and charge balanced.

The same reaction in each source database:
- Rhea 45608: N-decanoyl-1-hexadecanoyl-2-(9Z,12Z-octadecadienoyl)-sn-glycero-3-phosphoethanolamine + H2O = N-decanoyl ethanolamine + 1-hexadecanoyl-2-(9Z,12Z-octadecadienoyl)-sn-glycero-3-phosphate + H(+)
